Organism: Homo sapiens
Source: CollecTRI
Content: signed transcription factor to target gene interactions collected from curated and text-mined resources

Repressed targets (3):
- ACTA2 (actin alpha 2, smooth muscle): GEREDB, SIGNOR; PMID 15886193
- TAGLN (transgelin): GEREDB, SIGNOR; PMID 15886193
- MYLK (myosin light chain kinase): ExTRI, SIGNOR; PMID 15886193

Transcription factor: HOXB8 (homeobox B8)
